Reaction: H2O + Ferricytochrome c + Nitric oxide <-> 2 H+ + Ferrocytochrome c + Nitrite (SABIO-RK)